Mechanistic Insights and Therapeutic Strategies in Osteoporosis: A Comprehensive Review
Mechanistic Insights and Therapeutic Strategies in Osteoporosis: A Comprehensive Review. Nyruz Ramadan Elahmer, et al. Biomedicines. 2024 Aug;12(8). PMC11351389, F5

Parathyroid hormone PTH signaling pathway

Text mining of the figure suggests these Homo sapiens genes: MSC, SLC25A37, PTH, PTRH2, BTF3P11, TNFRSF11B, TNFSF11
